A biosynthetic gene cluster
Organism: Streptomyces netropsis (NCBI taxon 55404)
Biosynthetic class: saccharide
Locus: U70376.2
Annotation: completeness unknown, quality questionable.

Genes, in cluster order
- insA (AAD45539.1; 390 aa, + strand): InsA
- AAD45540.1 (256 aa, - strand): streptomycin-6-phosphate phosphatase
- aph_6_ (AAD45541.1; 307 aa, + strand): APH(6)
- AAD45542.1 (104 aa, + strand): Orf2
- AAB66653.1 (90 aa, - strand): orf3
- spcR (AAB66654.1; 330 aa, + strand): SpcR
- spcN (AAB66655.1; 330 aa, - strand): SpcN. predicted role: biosynthetic, additional; domains APH
- spcT (AAD45543.1; 433 aa, - strand): SpcT. predicted role: transport
- spcA (AAD45544.1; 266 aa, - strand): SpcA. predicted role: biosynthetic, additional
- spcB (AAD45545.1; 392 aa, + strand): SpcB. predicted role: biosynthetic, additional
- spcC (AAD45546.1; 441 aa, + strand): SpcC. predicted role: biosynthetic, additional; domain order Aminotran_3
- spcD (AAD45547.1; 262 aa, + strand): SpcD
- spcX (AAD45548.1; 397 aa, + strand): SpcX. predicted role: biosynthetic, additional
- spcE (AAD45549.1; 427 aa, + strand): SpcE. predicted role: biosynthetic, additional; domain order Aminotran_1_2
- spcY (AAD45550.1; 302 aa, + strand): SpcY. predicted role: biosynthetic, additional; domains Fer4_12
- spcF (AAD45551.1; 270 aa, + strand): SpcF. predicted role: biosynthetic; domains Glycos_transf_2, SpcFG
- spcG (AAD45552.1; 272 aa, + strand): SpcG
- spcH (AAD45553.1; 346 aa, - strand): SpcH. predicted role: biosynthetic, additional
- spcI (AAD45554.1; 312 aa, + strand): SpcI. predicted role: biosynthetic, additional; domains RmlD_sub_bind
- spcJ (AAD45555.1; 328 aa, - strand): SpcJ. predicted role: biosynthetic, additional; domain order NAD_binding_4
- spcK (AAD45556.1; 303 aa, + strand): SpcK. predicted role: biosynthetic; domains SpcDK_glyc, NTP_transf_3
- AAD45557.1 (679 aa, - strand): Orf4

References: PMID 9245803

This cluster makes spectinomycin (MIBiG BGC0000716).

Compounds
- spectinomycin: C14H24N2O7, 332.1584 Da; SMILES C[C@@H]1CC(=O)[C@]2([C@@H](O1)O[C@@H]3[C@H]([C@@H]([C@@H]([C@@H]([C@H]3O2)NC)O)NC)O)O; bioactivity: antibacterial; database ids pubchem:15541